Lipopolysaccharide biosynthesis in Escherichia coli (strain K12)

Class: Bacterial outer membrane biogenesis

Member: Bifunctional polymyxin resistance protein ArnA, gene arnA (b2255), UniProt P77398, EC 2.1.2.13, 1.1.1.305
  UDP-alpha-D-glucuronate + NAD(+) => UDP-beta-L-threo-pentopyranos-4-ulose + CO2 + NADH [RHEA:24702] PMID:15491143
  UDP-4-amino-4-deoxy-beta-L-arabinose + (6R)-10-formyltetrahydrofolate => UDP-4-deoxy-4-formamido-beta-L-arabinose + (6S)-5,6,7,8-tetrahydrofolate + H(+) [RHEA:24706] PMID:15807526
  Function: Bifunctional enzyme that catalyzes the oxidative decarboxylation of UDP-glucuronic acid (UDP-GlcUA) to UDP-4-keto-arabinose (UDP-Ara4O) and the addition of a formyl group to UDP-4-amino-4-deoxy-L-arabinose (UDP-L-Ara4N) to form UDP-L-4-formamido-arabinose (UDP-L-Ara4FN). The modified arabinose is attached to lipid A and is required for resistance to polymyxin and cationic antimicrobial peptides.
  Evidence for the pathway: experimental (PMID:17928292)
Member: UDP-4-amino-4-deoxy-L-arabinose--oxoglutarate aminotransferase, gene arnB (b2253), UniProt P77690, EC 2.6.1.87
  UDP-4-amino-4-deoxy-beta-L-arabinose + 2-oxoglutarate = UDP-beta-L-threo-pentopyranos-4-ulose + L-glutamate [RHEA:24710] PMID:12704196
  Cofactors: pyridoxal 5'-phosphate
  Evidence for the pathway: experimental (PMID:17928292)
Member: Undecaprenyl-phosphate 4-deoxy-4-formamido-L-arabinose transferase, gene arnC (b2254), UniProt P77757, EC 2.4.2.53
  UDP-4-deoxy-4-formamido-beta-L-arabinose + di-trans,octa-cis-undecaprenyl phosphate = 4-deoxy-4-formamido-alpha-L-arabinopyranosyl di-trans,octa-cis-undecaprenyl phosphate + UDP [RHEA:27722] PMID:15695810
  Location: Cell inner membrane; Multi-pass membrane protein
  Function: Catalyzes the transfer of 4-deoxy-4-formamido-L-arabinose from UDP to undecaprenyl phosphate. The modified arabinose is attached to lipid A and is required for resistance to polymyxin and cationic antimicrobial peptides.
  Evidence for the pathway: experimental (PMID:17928292)
Member: Probable 4-deoxy-4-formamido-L-arabinose-phosphoundecaprenol deformylase ArnD, gene arnD (b2256), UniProt P76472, EC 3.5.1.n3
  4-deoxy-4-formamido-alpha-L-arabinopyranosyl di-trans,octa-cis-undecaprenyl phosphate + H2O = 4-amino-4-deoxy-alpha-L-arabinopyranosyl di-trans,octa-cis-undecaprenyl phosphate + formate [RHEA:27734] PMID:15695810
  Evidence for the pathway: experimental (PMID:17928292)
Member: Probable 4-amino-4-deoxy-L-arabinose-phosphoundecaprenol flippase subunit ArnE, gene arnE (b4544), UniProt Q47377
  Location: Cell inner membrane; Multi-pass membrane protein
  Function: Translocates 4-amino-4-deoxy-L-arabinose-phosphoundecaprenol (alpha-L-Ara4N-phosphoundecaprenol) from the cytoplasmic to the periplasmic side of the inner membrane.
Member: Probable 4-amino-4-deoxy-L-arabinose-phosphoundecaprenol flippase subunit ArnF, gene arnF (b2258), UniProt P76474
  Location: Cell inner membrane; Multi-pass membrane protein
  Function: Translocates 4-amino-4-deoxy-L-arabinose-phosphoundecaprenol (alpha-L-Ara4N-phosphoundecaprenol) from the cytoplasmic to the periplasmic side of the inner membrane.
Member: UTP--glucose-1-phosphate uridylyltransferase, gene galF (b2042), UniProt P0AAB6, EC 2.7.7.9
  alpha-D-glucose 1-phosphate + UTP + H(+) = UDP-alpha-D-glucose + diphosphate [RHEA:19889]
Member: UDP-galactopyranose mutase, gene glf (b2036), UniProt P37747, EC 5.4.99.9
  UDP-alpha-D-galactose = UDP-alpha-D-galactofuranose [RHEA:24132] PMID:8576037
  Cofactors: FAD
  Function: Catalyzes the interconversion through a 2-keto intermediate of uridine diphosphogalactopyranose (UDP-GalP) into uridine diphosphogalactofuranose (UDP-GalF).
Member: 2-dehydro-3-deoxyphosphooctonate aldolase, gene kdsA (b1215), UniProt P0A715, EC 2.5.1.55
  D-arabinose 5-phosphate + phosphoenolpyruvate + H2O = 3-deoxy-alpha-D-manno-2-octulosonate-8-phosphate + phosphate [RHEA:14053]
  Location: Cytoplasm
Member: 3-deoxy-manno-octulosonate cytidylyltransferase, gene kdsB (b0918), UniProt P04951, EC 2.7.7.38
  3-deoxy-alpha-D-manno-oct-2-ulosonate + CTP = CMP-3-deoxy-beta-D-manno-octulosonate + diphosphate [RHEA:23448]
  Cofactors: Mg(2+)
  Location: Cytoplasm
  Evidence for the pathway: by sequence model
Member: 3-deoxy-D-manno-octulosonate 8-phosphate phosphatase KdsC, gene kdsC (b3198), UniProt P0ABZ4, EC 3.1.3.45
  3-deoxy-alpha-D-manno-2-octulosonate-8-phosphate + H2O = 3-deoxy-alpha-D-manno-oct-2-ulosonate + phosphate [RHEA:11500]
  Cofactors: Mg(2+)
  Function: Catalyzes the hydrolysis of 3-deoxy-D-manno-octulosonate 8-phosphate (KDO 8-P) to 3-deoxy-D-manno-octulosonate (KDO) and inorganic phosphate.
  Evidence for the pathway: by similarity
Member: Arabinose 5-phosphate isomerase KdsD, gene kdsD (b3197), UniProt P45395, EC 5.3.1.13
  D-arabinose 5-phosphate <=> D-ribulose 5-phosphate [RHEA:23104] PMID:12805358, PMID:20039350
  Regulation: Completely inhibited by 10 uM of nickel, copper, cadmium and mercury ions. Inhibited by zinc with an IC(50) of 1-3 uM. Metal ion inhibition may be a mechanism to control activity in vivo.
  Evidence for the pathway: curator inference (PMID:12805358)
Member: Lipid A biosynthesis lauroyltransferase, gene lpxL (b1054), UniProt P0ACV0, EC 2.3.1.241
  dodecanoyl-[ACP] + alpha-Kdo-(2->4)-alpha-Kdo-(2->6)-lipid IVA (E. coli) = alpha-Kdo-(2->4)-alpha-Kdo-(2->6)-(dodecanoyl)-lipid IVA (E. coli) + holo-[ACP] [RHEA:28442] PMID:18656959
  Location: Cell inner membrane; Single-pass membrane protein
  Evidence for the pathway: experimental (PMID:18656959, PMID:2203778, PMID:8662613)
Member: Lipid A biosynthesis myristoyltransferase, gene lpxM (b1855), UniProt P24205, EC 2.3.1.243
  alpha-Kdo-(2->4)-alpha-Kdo-(2->6)-(dodecanoyl)-lipid IVA (E. coli) + tetradecanoyl-[ACP] = alpha-Kdo-(2->4)-alpha-Kdo-(2->6)-lipid A (E. coli) + holo-[ACP] [RHEA:28438] PMID:9099672
  (9Z)-hexadecenoyl-(Kdo)2-lipid IVA (E. coli) + tetradecanoyl-[ACP] = ((9Z)-hexadecenoyl-tetradecanoyl)-(Kdo)2-lipid A + holo-[ACP] [RHEA:28434] PMID:10092655
  Location: Cell inner membrane; Single-pass membrane protein
  Evidence for the pathway: experimental (PMID:9099672, PMID:10092655)
Member: Lipid A biosynthesis palmitoleoyltransferase, gene lpxP (b2378), UniProt P0ACV2, EC 2.3.1.242
  (9Z)-hexadecenoyl-[ACP] + alpha-Kdo-(2->4)-alpha-Kdo-(2->6)-lipid IVA (E. coli) = (9Z)-hexadecenoyl-(Kdo)2-lipid IVA (E. coli) + holo-[ACP] [RHEA:44012] PMID:10092655
  Location: Cell inner membrane; Single-pass membrane protein
  Evidence for the pathway: experimental (PMID:10092655)
Member: Lipid A 1-diphosphate synthase, gene lpxT (b2174), UniProt P76445, EC 2.7.4.29
  di-trans,octa-cis-undecaprenyl diphosphate + alpha-Kdo-(2->4)-alpha-Kdo-(2->6)-lipid A (E. coli) = (Kdo)2-lipid A 1-diphosphate + di-trans,octa-cis-undecaprenyl phosphate [RHEA:45468] PMID:18047581
  Regulation: Inhibited by BasR. This regulation does not occur at the level of transcription, but rather following the assembly of LpxT into the inner membrane.
  Location: Cell inner membrane; Multi-pass membrane protein
  Evidence for the pathway: experimental (PMID:18047581)
Member: UDP-glucose 6-dehydrogenase, gene ugd (b2028), UniProt P76373, EC 1.1.1.22
  UDP-alpha-D-glucose + 2 NAD(+) + H2O = UDP-alpha-D-glucuronate + 2 NADH + 3 H(+) [RHEA:23596] PMID:12851388
Member: O-antigen ligase, gene waaL (b3622), UniProt P27243, EC 2.4.99.26
  a lipid-linked O antigen + a lipid A-core oligosaccharide = a lipopolysaccharide + a polyisoprenyl diphosphate. PMID:21983211, PMID:30047569
  Regulation: Activity does not require ATP and magnesium ions.
  Location: Cell inner membrane; Multi-pass membrane protein
  Function: Transferase involved in the biosynthesis of the lipopolysaccharide (LPS) (PubMed:21983211). In vitro, catalyzes the transfer of a polymerized O-antigen molecule from its polyprenyl diphosphate membrane anchor to a terminal sugar of the lipid A-core oligosaccharide, finalizing the biosynthesis of the lipopolysaccharide (PubMed:21983211, PubMed:30047569). The enzyme is functional and can be used to give diverse hybrid O-antigens in vitro, but K12 strains do not produce the O-antigen in vivo due to mutations in the rfb gene cluster (Probable). K12 strains are phenotypically rough, their lipopolysaccharide having a complete core structure, but no O-antigen (Probable). In highly mucoid K12 strains, WaaL can ligate colanic acid (CA or M-antigen) repeats to a significant proportion of lipopolysaccharide (LPS) core acceptor molecules, forming the LPS glycoform M(LPS) (PubMed:17227761). The attachment point was identified as O-7 of the L-glycero-D-manno-heptose of the outer LPS core, the same position used for O-antigen ligation (PubMed:17227761). Cannot catalyze ATP hydrolysis in vitro (PubMed:21983211).
  Evidence for the pathway: curator inference (PMID:17227761)
Member: Beta-1,6-galactofuranosyltransferase WbbI, gene wbbI (b2034), UniProt P37749, EC 2.4.1.-
  Location: Cytoplasm
  Function: Involved in the transfer of galactofuranose (Galf) onto an alpha-D-gluco-configured acceptor substrate to form a beta-1,6-linkage. It uses n-octyl alpha-D-glucopyranoside as an acceptor substrate for the addition of galactofuranose from the donor substrate UDP-galactofuranose. It is not able to use beta-D-glucopyranoside isomers.
Member: Putative lipopolysaccharide biosynthesis O-acetyl transferase WbbJ, gene wbbJ (b2033), UniProt P37750, EC 2.3.1.-
  Function: Putative O-acetyltransferase that transfers an O-acetyl group to the O antigen.
Member: Putative glycosyltransferase WbbK, gene wbbK (b2032), UniProt P37751
  Location: Cell inner membrane; Peripheral membrane protein
  Function: May be a glycosyltransferase involved in the transfer of UDP-GalF and UDP-glucose.
Member: Rhamnosyltransferase WbbL, gene wbbL (b4571), UniProt P36667, EC 2.4.1.-
  Function: Rhamnosyltransferase involved in lipopolysaccharide biosynthesis.
Member: Lipopolysaccharide biosynthesis protein WzxC, gene wzxC (b2046), UniProt P77377
  Location: Cell inner membrane; Multi-pass membrane protein
Member: Chain length determinant protein, gene wzzB (b2027), UniProt P76372
  Location: Cell inner membrane; Multi-pass membrane protein
  Function: Confers a modal distribution of chain length on the O-antigen component of lipopolysaccharide (LPS). Gives rise to a reduced number of short chain molecules and increases in numbers of longer molecules.
